One subsystem of iCN718, a genome-scale metabolic model of Acinetobacter baumannii AYE: 119 reactions.

Boundary reactions, extracellular space, both ways: L-Tyrosine; L-Valine; D-Serine; Ornithine; Putrescine; Spermidine; CO2; Sodium; Nitrite; O2; Urea CH4N2O; Choline C5H14NO; Adenosine; Cytidine; Deoxyadenosine; Deoxycytidine; Deoxyguanosine; Thymidine C10H14N2O5; Deoxyuridine; H+; Maltose C12H22O11; D-Fructose; D-Glucose; D Gluconate C6H11O7; D-Mannitol; N-Acetyl-D-glucosamine; Guanosine; Uridine; Cytosine; Xanthine; Uracil; Taurine C2H7NO3S; Ethanolamine; Sucrose C12H22O11; Trehalose; D-Glycerate 2-phosphate; Glycine betaine; Benzoate; 3-Phospho-D-glycerate; Acetate; 2-Oxoglutarate; Citrate; Formate; Fumarate; Succinate; Isocitrate; L-Malate; Glycolate C2H3O3; Nitrate; Phosphate; Sulfate; L-Alanine; L-Arginine; L-Asparagine; L-Aspartate; L-Cysteine; D-Alanine; D-Glutamate; L-Glutamine; L-Glutamate; Glycine; L-Histidine; L-Isoleucine; L-Leucine; L-Lysine; L-Methionine; L-Phenylalanine; L-Proline; Chloride; L-Serine; L-Threonine; L-Tryptophan; Magnesium; H2O; Ammonium; L-Arabinose; D-Glucarate; D-Galactose; D-Mannose; Galactitol; D-Sorbitol; Glycerol; L-Fucose; D-Gluconate; Glycerol 3-phosphate; D-Xylose; L-Lactate; D-Glucose 6-phosphate; D-Ribose; L-Rhamnose; Melibiose C12H22O11; D-Aspartate; D-Glucosamine; 1,3-Propanediol; 2-Oxobutanoate; L-tartrate; D-Glucose 1-phosphate; D-Fructose 6-phosphate; Beta Methylglucoside C7H14O6; Ribitol; Maltotriose C18H32O16; Myo-Inositol; Propionate (n-C3:0); D-Galactarate; Glyoxylate; Inosine; Gly glu L C7H11N2O5; Acetoacetate; N-Acetyl-D-mannosamine; D-Malate; 4 Hydroxyphenylacetic acid C8H8O3; 3 Hydroxyphenylacetic acid C8H8O3; Tyramine; D-Allose; L-Lyxose; Pyruvate; D-Galacturonate; Phenethylamine; Lactose C12H22O11.

Subsystem: Extracellular exchange